Pathway figure: Remodeling of axo-spinous synapses in the pathophysiology and treatment of depression
Paper: Remodeling of axo-spinous synapses in the pathophysiology and treatment of depression. Pawel Licznerski, et al. Neuroscience. ;251:33-50. PMC3566360, F2
Automatic matches of the figure's words to Homo sapiens gene names (unchecked): PIK3CB, PIK3CD, PIK3CG, CAMK2D, PIK3R4, BDNF, CAMK4, PIK3R3, AKT1, CAMK1D, AKT2, PIK3R5, CAMK2A, CAMK2B, CAMK2G, CAMK1G, AKT3, DLG4, PIK3R6, MAP2K2, CAMK1, NTRK2, PIK3CA, MAPK3, MTOR, MAP2K1, MAPK1

Caption: Shown are the major signaling pathways involved in the regulation of spine remodeling and synaptic plasticity, including NMDA and AMPA glutamate receptor subtypes, neurotrophic factors (i.e., BDNF), and related downstream signaling, particularly the ERK and Akt pathways. Long-term synaptic plasticity and spine formation require protein synthesis, which is regulated in dendrites by activity-dependent activation of the mTOR pathway. Recent studies demonstrate that the rapid synaptogenic and behavioral actions of ketamine are also dependent on mTOR signaling and protein synthesis. Less is known about the mechanisms underlying the atrophy of spines and dendrites in response to stress, but it is possible that inhibition of neurotrophic factor levels, mTOR signaling and synaptic protein synthesis could contribute to the effects of stress.Abbreviations: BDNF, brain-derived neurotrophic factor; TrkB, tropomysin related kinase (BDNF receptor); NMDA, N-methyl-D-aspartate glutamate receptor; AMPA, amino-3-hydroxy-5-methyl-isoxazole-4-propionic acid glutamate receptor; PSD-95; postsynaptic density protein 95; MEK, mitogen activated protein kinase (MAP) kinase kinase; CaMK, calcium-calmodulin-dependent kinase; PI3K, phophotydilinositol-3 kinase; ERK, extracellular-signal-regulated kinase; Akt, protein kinase B; mTOR, mammalian target of rapamycin.
